NADH dehydrogenase [ubiquinone] 1 alpha subcomplex subunit 7 (gene NDUFA7, UniProt O95182, HMDBP00157, locus 19p13.2); also called CI-B14.5a, Complex I-B14.5a, NADH-ubiquinone oxidoreductase subunit B14.5a

Organism: Homo sapiens
Type: enzyme
Location: Peripheral membrane protein; Mitochondrion inner membrane; Matrix side
General function: Involved in NADH dehydrogenase (ubiquinone) activity
Specific function: Accessory subunit of the mitochondrial membrane respiratory chain NADH dehydrogenase (Complex I), that is believed not to be involved in catalysis. Complex I functions in the transfer of electrons from NADH to the respiratory chain. The immediate electron acceptor for the enzyme is believed to be ubiquinone
Domains: CI-B14_5a (PF07347)

Associated metabolites
NADH; Sulfide; Fe2+; NAD; FAD; QH2; Ubiquinone-1; Ubiquinone-2

Gene Ontology
Component: organelle membrane; organelle inner membrane; mitochondrial inner membrane; membrane; cell part
Function: oxidoreductase activity; oxidoreductase activity, acting on nadh or nadph; catalytic activity; nadh dehydrogenase activity; nadh dehydrogenase (quinone) activity; nadh dehydrogenase (ubiquinone) activity
Process: atp synthesis coupled electron transport; electron transport chain; generation of precursor metabolites and energy; metabolic process; respiratory electron transport chain; cellular metabolic process

References
PMID 15489334, PMID 18220336, PMID 11042152, PMID 9878551, PMID 12611891